Hydrogen Peroxide (part 7 of 11)
Rattus norvegicus, Comparative Toxicogenomics Database, MeSH D006861

- [Erythrosine results in increased detection of oxidative stress] which results in increased abundance of Hydrogen Peroxide, in Liver (PMID 39843243)
- [Erythrosine results in increased detection of oxidative stress] which results in increased abundance of Hydrogen Peroxide, in Kidney (PMID 39843243)
- Hydrogen Peroxide results in increased detection of oxidative stress, in Retina, Cell Line, Transformed (PMID 36639873)
- Hydrogen Peroxide results in increased detection of oxidative stress, in Fetus, Cerebral Cortex, Cells, Cultured (PMID 24925361)
- Hydrogen Peroxide results in increased detection of oxidative stress, in PC12 Cells (PMID 34121490)
- Hydrogen Peroxide results in increased detection of oxidative stress, in Granulosa Cells, Cells, Cultured (PMID 32954801)
- [Hydrogen Peroxide results in increased detection of oxidative stress] which results in increased abundance of Malondialdehyde, in PC12 Cells (PMID 34121490)
- [Hydrogen Peroxide results in increased detection of oxidative stress] which results in increased abundance of Malondialdehyde, in Granulosa Cells, Cells, Cultured (PMID 32954801)
- [Hydrogen Peroxide results in increased detection of oxidative stress] which results in increased abundance of Reactive Oxygen Species, in PC12 Cells (PMID 34121490)
- [Hydrogen Peroxide results in increased detection of oxidative stress] which results in increased abundance of Reactive Oxygen Species, in Granulosa Cells, Cells, Cultured (PMID 32954801)
- MALT1 protein inhibits the reaction [Micafungin inhibits the reaction [[Doxorubicin results in increased detection of oxidative stress] which results in increased abundance of Hydrogen Peroxide]], in Myocytes, Cardiac, Cell Line (PMID 39089415)
- Micafungin inhibits the reaction [[Doxorubicin results in increased detection of oxidative stress] which results in increased abundance of Hydrogen Peroxide], in Myocytes, Cardiac, Cell Line (PMID 39089415)
- MIR134 inhibits the reaction [Dexmedetomidine inhibits the reaction [[Hydrogen Peroxide results in increased detection of oxidative stress] which results in increased abundance of Malondialdehyde]], in PC12 Cells (PMID 34121490)
- MIR134 inhibits the reaction [Dexmedetomidine inhibits the reaction [[Hydrogen Peroxide results in increased detection of oxidative stress] which results in increased abundance of Reactive Oxygen Species]], in PC12 Cells (PMID 34121490)
- morroniside inhibits the reaction [[Hydrogen Peroxide results in increased detection of oxidative stress] which results in increased abundance of Malondialdehyde], in Granulosa Cells, Cells, Cultured (PMID 32954801)
- morroniside inhibits the reaction [[Hydrogen Peroxide results in increased detection of oxidative stress] which results in increased abundance of Reactive Oxygen Species], in Granulosa Cells, Cells, Cultured (PMID 32954801)
- Sirolimus inhibits the reaction [morroniside inhibits the reaction [[Hydrogen Peroxide results in increased detection of oxidative stress] which results in increased abundance of Reactive Oxygen Species]], in Granulosa Cells, Cells, Cultured (PMID 32954801)
- [Tetrachlorodibenzodioxin results in increased detection of oxidative stress] which results in increased abundance of Hydrogen Peroxide, in Testis (PMID 32031418)
- zingiberene inhibits the reaction [Hydrogen Peroxide results in increased detection of oxidative stress], in Fetus, Cerebral Cortex, Cells, Cultured (PMID 24925361)
- [manganese(III)-tetrakis(4-benzoic acid)porphyrin results in increased detoxification of hydrogen peroxide] which results in decreased abundance of Hydrogen Peroxide (PMID 23452429)
- Hydrogen Peroxide results in increased DNA catabolic process, endonucleolytic, in Hippocampus, Cell Line, Transformed (PMID 14696671)
- Hydrogen Peroxide results in increased DNA catabolic process, endonucleolytic, in Fetus, Cerebral Cortex, Cells, Cultured (PMID 24925361)
- shenqui-wan inhibits the reaction [Hydrogen Peroxide results in increased DNA catabolic process, endonucleolytic], in Hippocampus, Cell Line, Transformed (PMID 14696671)
- zingiberene inhibits the reaction [Hydrogen Peroxide results in increased DNA catabolic process, endonucleolytic], in Fetus, Cerebral Cortex, Cells, Cultured (PMID 24925361)
- Hydrogen Peroxide results in increased DNA metabolic process, in PC12 Cells (PMID 24437944)
- [Hydrogen Peroxide results in increased DNA metabolic process] which results in increased abundance of 8-Hydroxy-2'-Deoxyguanosine, in PC12 Cells (PMID 24437944)
- notoginsenoside R1 inhibits the reaction [Hydrogen Peroxide results in increased DNA metabolic process], in PC12 Cells (PMID 24437944)
- notoginsenoside R1 inhibits the reaction [[Hydrogen Peroxide results in increased DNA metabolic process] which results in increased abundance of 8-Hydroxy-2'-Deoxyguanosine], in PC12 Cells (PMID 24437944)
- Hydrogen Peroxide results in increased DNA modification, in Fetus, Cerebral Cortex, Cells, Cultured, Intracellular Space (PMID 24925361)
- [Hydrogen Peroxide results in increased DNA modification] which results in increased abundance of 8-Hydroxy-2'-Deoxyguanosine, in Fetus, Cerebral Cortex, Cells, Cultured, Intracellular Space (PMID 24925361)
- zingiberene inhibits the reaction [[Hydrogen Peroxide results in increased DNA modification] which results in increased abundance of 8-Hydroxy-2'-Deoxyguanosine], in Fetus, Cerebral Cortex, Cells, Cultured, Intracellular Space (PMID 24925361)
- ANG protein promotes the reaction [Hydrogen Peroxide results in increased endonucleolytic cleavage involved in tRNA processing], in PC12 Cells (PMID 29431851)
- Hydrogen Peroxide results in increased endonucleolytic cleavage involved in tRNA processing, in PC12 Cells (PMID 29431851)
- [Hydrogen Peroxide results in increased mitochondria-associated endoplasmic reticulum membrane] which results in increased ERMES complex, in Retina, Cell Line, Transformed, Mitochondria (PMID 36639873)
- [[Hydrogen Peroxide results in increased mitochondria-associated endoplasmic reticulum membrane] which results in increased ERMES complex] promotes the reaction [VDAC1 protein binds to ITPR3 protein], in Retina, Cell Line, Transformed, Mitochondria (PMID 36639873)
- MFN2 protein promotes the reaction [[Hydrogen Peroxide results in increased mitochondria-associated endoplasmic reticulum membrane] which results in increased ERMES complex], in Retina, Cell Line, Transformed, Mitochondria (PMID 36639873)
- MFN2 protein promotes the reaction [[[Hydrogen Peroxide results in increased mitochondria-associated endoplasmic reticulum membrane] which results in increased ERMES complex] promotes the reaction [VDAC1 protein binds to ITPR3 protein]], in Retina, Cell Line, Transformed, Mitochondria (PMID 36639873)
- olaparib inhibits the reaction [[Hydrogen Peroxide results in increased mitochondria-associated endoplasmic reticulum membrane] which results in increased ERMES complex], in Retina, Cell Line, Transformed, Mitochondria (PMID 36639873)
- olaparib inhibits the reaction [[[Hydrogen Peroxide results in increased mitochondria-associated endoplasmic reticulum membrane] which results in increased ERMES complex] promotes the reaction [VDAC1 protein binds to ITPR3 protein]], in Retina, Cell Line, Transformed, Mitochondria (PMID 36639873)
- geraniol inhibits the reaction [Hydrogen Peroxide results in decreased fatty acid homeostasis], in Liver (PMID 28163957)
- geraniol inhibits the reaction [Hydrogen Peroxide results in decreased fatty acid homeostasis], in Serum (PMID 28163957)
- geraniol inhibits the reaction [[Hydrogen Peroxide results in decreased fatty acid homeostasis] which results in decreased abundance of Fatty Acids, Unsaturated], in Liver (PMID 28163957)
- geraniol inhibits the reaction [[Hydrogen Peroxide results in decreased fatty acid homeostasis] which results in decreased abundance of Fatty Acids, Unsaturated], in Serum (PMID 28163957)
- geraniol inhibits the reaction [[Hydrogen Peroxide results in decreased fatty acid homeostasis] which results in increased abundance of Fatty Acids], in Liver (PMID 28163957)
- geraniol inhibits the reaction [[Hydrogen Peroxide results in decreased fatty acid homeostasis] which results in increased abundance of Fatty Acids], in Serum (PMID 28163957)
- Hydrogen Peroxide results in decreased fatty acid homeostasis, in Liver (PMID 28163957)
- Hydrogen Peroxide results in decreased fatty acid homeostasis, in Serum (PMID 28163957)
- [Hydrogen Peroxide results in decreased fatty acid homeostasis] which results in decreased abundance of Fatty Acids, Unsaturated, in Liver (PMID 28163957)
- [Hydrogen Peroxide results in decreased fatty acid homeostasis] which results in decreased abundance of Fatty Acids, Unsaturated, in Serum (PMID 28163957)
- [Hydrogen Peroxide results in decreased fatty acid homeostasis] which results in increased abundance of Fatty Acids, in Liver (PMID 28163957)
- [Hydrogen Peroxide results in decreased fatty acid homeostasis] which results in increased abundance of Fatty Acids, in Serum (PMID 28163957)
- [Hydrogen Peroxide affects mitotic cell cycle process] which results in increased G0 to G1 transition, in Hippocampus, Cell Line, Transformed (PMID 14696671)
- shenqui-wan inhibits the reaction [[Hydrogen Peroxide affects mitotic cell cycle process] which results in increased G0 to G1 transition], in Hippocampus, Cell Line, Transformed (PMID 14696671)
- Exenatide inhibits the reaction [Hydrogen Peroxide results in decreased glutathione biosynthetic process], in Pancreas, Insulin-Secreting Cells, Cell Line, Tumor (PMID 27939242)
- Hydrogen Peroxide results in decreased glutathione biosynthetic process, in Pancreas, Insulin-Secreting Cells, Cell Line, Tumor (PMID 27939242)
- Hydrogen Peroxide results in decreased glutathione biosynthetic process, in Liver, Cell Line (PMID 23873220)
- Hydrogen Peroxide results in decreased glutathione biosynthetic process, in Liver (PMID 29992723)
- 6-hydroxy-2,5,7,8-tetramethylchroman-2-carboxylic acid inhibits the reaction [[Hydrogen Peroxide co-treated with Enzymes and Coenzymes] promotes the reaction [Flutamide affects glutathione metabolic process]], in Hepatocytes, Cells, Cultured (PMID 25371773)
- 6-hydroxy-2,5,7,8-tetramethylchroman-2-carboxylic acid inhibits the reaction [[Hydrogen Peroxide co-treated with Enzymes and Coenzymes] promotes the reaction [[Flutamide affects glutathione metabolic process] which results in decreased abundance of Glutathione]], in Hepatocytes, Cells, Cultured (PMID 25371773)
- Acetylcysteine inhibits the reaction [[Hydrogen Peroxide co-treated with Enzymes and Coenzymes] promotes the reaction [Flutamide affects glutathione metabolic process]], in Hepatocytes, Cells, Cultured (PMID 25371773)
- Acetylcysteine inhibits the reaction [[Hydrogen Peroxide co-treated with Enzymes and Coenzymes] promotes the reaction [[Flutamide affects glutathione metabolic process] which results in decreased abundance of Glutathione]], in Hepatocytes, Cells, Cultured (PMID 25371773)
- Acetylcysteine inhibits the reaction [Hydrogen Peroxide results in increased glutathione metabolic process], in Oligodendroglia, Cells, Cultured (PMID 15228596)
- Acetylcysteine inhibits the reaction [Hydrogen Peroxide results in increased glutathione metabolic process], in Oligodendrocyte Precursor Cells, Cells, Cultured (PMID 15228596)
- Acetylcysteine inhibits the reaction [[Hydrogen Peroxide results in increased glutathione metabolic process] which results in decreased abundance of Glutathione], in Oligodendroglia, Cells, Cultured (PMID 15228596)
- Acetylcysteine inhibits the reaction [[Hydrogen Peroxide results in increased glutathione metabolic process] which results in decreased abundance of Glutathione], in Oligodendrocyte Precursor Cells, Cells, Cultured (PMID 15228596)
- Emodin inhibits the reaction [[Hydrogen Peroxide affects glutathione metabolic process] which results in decreased abundance of Glutathione], in PC12 Cells (PMID 34971761)
- geraniol inhibits the reaction [Hydrogen Peroxide results in increased glutathione metabolic process], in Liver (PMID 28163957)
- geraniol inhibits the reaction [[Hydrogen Peroxide results in increased glutathione metabolic process] which results in decreased abundance of Glutathione], in Liver (PMID 28163957)
- Hydrogen Peroxide affects glutathione metabolic process, in PC12 Cells (PMID 26286524, 34971761)
- [Hydrogen Peroxide affects glutathione metabolic process] which results in decreased abundance of Glutathione, in PC12 Cells (PMID 26286524, 34971761)
- [Hydrogen Peroxide co-treated with Enzymes and Coenzymes] promotes the reaction [Flutamide affects glutathione metabolic process], in Hepatocytes, Cells, Cultured (PMID 25371773)
- [Hydrogen Peroxide co-treated with Enzymes and Coenzymes] promotes the reaction [[Flutamide affects glutathione metabolic process] which results in decreased abundance of Glutathione], in Hepatocytes, Cells, Cultured (PMID 25371773)
- Hydrogen Peroxide results in increased glutathione metabolic process, in PC12 Cells (PMID 24437944)
- Hydrogen Peroxide results in increased glutathione metabolic process, in Liver (PMID 28163957)
- Hydrogen Peroxide results in increased glutathione metabolic process, in Oligodendroglia, Cells, Cultured (PMID 15228596)
- Hydrogen Peroxide results in increased glutathione metabolic process, in Oligodendrocyte Precursor Cells, Cells, Cultured (PMID 15228596)
- [Hydrogen Peroxide results in increased glutathione metabolic process] which results in decreased abundance of Glutathione, in PC12 Cells (PMID 24437944)
- [Hydrogen Peroxide results in increased glutathione metabolic process] which results in decreased abundance of Glutathione, in Liver (PMID 28163957)
- [Hydrogen Peroxide results in increased glutathione metabolic process] which results in decreased abundance of Glutathione, in Oligodendroglia, Cells, Cultured (PMID 15228596)
- [Hydrogen Peroxide results in increased glutathione metabolic process] which results in decreased abundance of Glutathione, in Oligodendrocyte Precursor Cells, Cells, Cultured (PMID 15228596)
- N,N'-diphenyl-4-phenylenediamine inhibits the reaction [[Hydrogen Peroxide co-treated with Enzymes and Coenzymes] promotes the reaction [Flutamide affects glutathione metabolic process]], in Hepatocytes, Cells, Cultured (PMID 25371773)
- N,N'-diphenyl-4-phenylenediamine inhibits the reaction [[Hydrogen Peroxide co-treated with Enzymes and Coenzymes] promotes the reaction [[Flutamide affects glutathione metabolic process] which results in decreased abundance of Glutathione]], in Hepatocytes, Cells, Cultured (PMID 25371773)
- notoginsenoside R1 inhibits the reaction [Hydrogen Peroxide results in increased glutathione metabolic process], in PC12 Cells (PMID 24437944)
- notoginsenoside R1 inhibits the reaction [[Hydrogen Peroxide results in increased glutathione metabolic process] which results in decreased abundance of Glutathione], in PC12 Cells (PMID 24437944)
- Propylthiouracil inhibits the reaction [[Hydrogen Peroxide co-treated with Enzymes and Coenzymes] promotes the reaction [Flutamide affects glutathione metabolic process]], in Hepatocytes, Cells, Cultured (PMID 25371773)
- Propylthiouracil inhibits the reaction [[Hydrogen Peroxide co-treated with Enzymes and Coenzymes] promotes the reaction [[Flutamide affects glutathione metabolic process] which results in decreased abundance of Glutathione]], in Hepatocytes, Cells, Cultured (PMID 25371773)
- Resveratrol inhibits the reaction [[Hydrogen Peroxide co-treated with Enzymes and Coenzymes] promotes the reaction [Flutamide affects glutathione metabolic process]], in Hepatocytes, Cells, Cultured (PMID 25371773)
- Resveratrol inhibits the reaction [[Hydrogen Peroxide co-treated with Enzymes and Coenzymes] promotes the reaction [[Flutamide affects glutathione metabolic process] which results in decreased abundance of Glutathione]], in Hepatocytes, Cells, Cultured (PMID 25371773)
- tempol inhibits the reaction [[Hydrogen Peroxide co-treated with Enzymes and Coenzymes] promotes the reaction [Flutamide affects glutathione metabolic process]], in Hepatocytes, Cells, Cultured (PMID 25371773)
- tempol inhibits the reaction [[Hydrogen Peroxide co-treated with Enzymes and Coenzymes] promotes the reaction [[Flutamide affects glutathione metabolic process] which results in decreased abundance of Glutathione]], in Hepatocytes, Cells, Cultured (PMID 25371773)
- Tropisetron inhibits the reaction [[Hydrogen Peroxide affects glutathione metabolic process] which results in decreased abundance of Glutathione], in PC12 Cells (PMID 26286524)
- Acetylcysteine inhibits the reaction [Hydrogen Peroxide results in decreased glutathione peroxidase activity], in PC12 Cells (PMID 30104959)
- Hydrogen Peroxide results in decreased glutathione peroxidase activity, in PC12 Cells (PMID 30104959)
- Hydrogen Peroxide results in decreased glutathione peroxidase activity, in Granulosa Cells, Cells, Cultured (PMID 32954801)
- morroniside inhibits the reaction [Hydrogen Peroxide results in decreased glutathione peroxidase activity], in Granulosa Cells, Cells, Cultured (PMID 32954801)
- trilobatin inhibits the reaction [Hydrogen Peroxide results in decreased glutathione peroxidase activity], in PC12 Cells (PMID 30104959)
- Acetylcysteine inhibits the reaction [[Paraquat results in increased hydrogen peroxide biosynthetic process] which results in increased abundance of Hydrogen Peroxide], in Hippocampus, Neurons, Cells, Cultured (PMID 31715309)
- [Carbon Tetrachloride affects hydrogen peroxide biosynthetic process] which results in increased abundance of Hydrogen Peroxide, in Blood (PMID 23374533)
- Clofibrate inhibits the reaction [[Sodium Fluoride affects hydrogen peroxide biosynthetic process] which results in increased abundance of Hydrogen Peroxide], in Brain (PMID 31710167)
- Estradiol inhibits the reaction [[Paraquat results in increased hydrogen peroxide biosynthetic process] which results in increased abundance of Hydrogen Peroxide], in Hippocampus, Neurons, Cells, Cultured (PMID 31715309)
- Lisinopril inhibits the reaction [[Sodium Fluoride affects hydrogen peroxide biosynthetic process] which results in increased abundance of Hydrogen Peroxide], in Brain (PMID 31710167)
- [Melatonin co-treated with Folic Acid] inhibits the reaction [[Carbon Tetrachloride affects hydrogen peroxide biosynthetic process] which results in increased abundance of Hydrogen Peroxide], in Blood (PMID 23374533)
- [Paraquat results in increased hydrogen peroxide biosynthetic process] which results in increased abundance of Hydrogen Peroxide, in Hippocampus, Neurons, Cells, Cultured (PMID 31715309)
- [Sodium Fluoride affects hydrogen peroxide biosynthetic process] which results in increased abundance of Hydrogen Peroxide, in Brain (PMID 31710167)
- [Fluorescent Dyes binds to Hydrogen Peroxide] which results in increased hydrogen peroxide catabolic process, in Pars Compacta (PMID 34958835)
- [[2-iodohexadecanal co-treated with TSHB protein] affects hydrogen peroxide metabolic process] which affects the abundance of Hydrogen Peroxide, in Thyroid Gland, Cell Line (PMID 27568464)
- 2-tert-butylhydroquinone inhibits the reaction [[Cisplatin affects hydrogen peroxide metabolic process] which results in increased abundance of Hydrogen Peroxide], in Testis (PMID 32565124)
- 2-tert-butylhydroquinone inhibits the reaction [[Cisplatin affects hydrogen peroxide metabolic process] which results in increased abundance of Hydrogen Peroxide], in Epididymis (PMID 32565124)
- [Air Pollutants, Occupational affects hydrogen peroxide metabolic process] which results in decreased abundance of Hydrogen Peroxide, in Kidney (PMID 35598716)
- [Air Pollutants, Occupational results in increased hydrogen peroxide metabolic process] which results in decreased abundance of Hydrogen Peroxide, in Heart (PMID 32931794)
- argan oil inhibits the reaction [[Dietary Fats affects hydrogen peroxide metabolic process] which results in increased abundance of Hydrogen Peroxide], in Plasma (PMID 25694362)
- [Arsenic affects hydrogen peroxide metabolic process] which results in increased abundance of Hydrogen Peroxide, in Liver (PMID 36850985)
- [Arsenic Trioxide affects hydrogen peroxide metabolic process] which results in increased abundance of Hydrogen Peroxide, in Fetus, Cerebrum (PMID 31258454)
- [artemisinin results in increased hydrogen peroxide metabolic process] which results in increased abundance of Hydrogen Peroxide, in Erythrocytes (PMID 24876631)
- [artemisinin results in increased hydrogen peroxide metabolic process] which results in increased abundance of Hydrogen Peroxide, in Uterus (PMID 24876631)
- Atropine inhibits the reaction [[Dichlorvos affects hydrogen peroxide metabolic process] which results in increased abundance of Hydrogen Peroxide], in Liver (PMID 39733793)
- [basil oil affects hydrogen peroxide metabolic process] which results in decreased abundance of Hydrogen Peroxide, in Liver (PMID 35126122)
- basil oil inhibits the reaction [[cyfluthrin affects hydrogen peroxide metabolic process] which results in increased abundance of Hydrogen Peroxide], in Liver (PMID 35126122)
- [BDNF protein co-treated with MF63 compound co-treated with Estradiol] inhibits the reaction [[Paraquat affects hydrogen peroxide metabolic process] which results in increased abundance of Hydrogen Peroxide], in Hippocampus, Neurons, Cells, Cultured (PMID 32738378)
- [BDNF protein co-treated with MF63 compound] promotes the reaction [Estradiol inhibits the reaction [[Paraquat affects hydrogen peroxide metabolic process] which results in increased abundance of Hydrogen Peroxide]], in Hippocampus, Neurons, Cells, Cultured (PMID 32738378)
- BDNF protein inhibits the reaction [[Paraquat affects hydrogen peroxide metabolic process] which results in increased abundance of Hydrogen Peroxide], in Hippocampus, Neurons, Cells, Cultured (PMID 32738378)
- [[Cadmium Chloride results in increased abundance of Cadmium] which affects hydrogen peroxide metabolic process] which results in increased abundance of Hydrogen Peroxide, in Erythrocytes (PMID 26089033)
- [carbendazim affects hydrogen peroxide metabolic process] which results in increased abundance of Hydrogen Peroxide, in Liver (PMID 27268782)
- [carbendazim affects hydrogen peroxide metabolic process] which results in increased abundance of Hydrogen Peroxide, in Kidney (PMID 27268782)
- [carbendazim affects hydrogen peroxide metabolic process] which results in increased abundance of Hydrogen Peroxide, in Spleen (PMID 27268782)
- [Carbimazole affects hydrogen peroxide metabolic process] which results in increased abundance of Hydrogen Peroxide, in Epididymis (PMID 38342389)
- [Chlorpyrifos affects hydrogen peroxide metabolic process] which results in increased abundance of Hydrogen Peroxide, in Liver (PMID 27268782)
- [Chlorpyrifos affects hydrogen peroxide metabolic process] which results in increased abundance of Hydrogen Peroxide, in Kidney (PMID 27268782)
- [Chlorpyrifos affects hydrogen peroxide metabolic process] which results in increased abundance of Hydrogen Peroxide, in Spleen (PMID 27268782)
- [[Chlorpyrifos co-treated with carbendazim] affects hydrogen peroxide metabolic process] which results in increased abundance of Hydrogen Peroxide, in Liver (PMID 27268782)
- [[Chlorpyrifos co-treated with carbendazim] affects hydrogen peroxide metabolic process] which results in increased abundance of Hydrogen Peroxide, in Kidney (PMID 27268782)
- [[Chlorpyrifos co-treated with carbendazim] affects hydrogen peroxide metabolic process] which results in increased abundance of Hydrogen Peroxide, in Spleen (PMID 27268782)
- [chromium hexavalent ion affects hydrogen peroxide metabolic process] which results in increased abundance of Hydrogen Peroxide, in Sertoli Cells (PMID 32679048)
- [Cisplatin affects hydrogen peroxide metabolic process] which results in increased abundance of Hydrogen Peroxide, in Testis (PMID 32565124)
- [Cisplatin affects hydrogen peroxide metabolic process] which results in increased abundance of Hydrogen Peroxide, in Epididymis (PMID 32565124)
- [cobaltous chloride affects hydrogen peroxide metabolic process] which results in increased abundance of Hydrogen Peroxide, in Heart (PMID 30596275)
- [cobaltous chloride affects hydrogen peroxide metabolic process] which results in increased abundance of Hydrogen Peroxide, in Kidney (PMID 30596275)
- crocin inhibits the reaction [[Cyclophosphamide affects hydrogen peroxide metabolic process] which results in increased abundance of Hydrogen Peroxide], in Serum (PMID 23488790)
- crocin inhibits the reaction [[Cyclophosphamide affects hydrogen peroxide metabolic process] which results in increased abundance of Hydrogen Peroxide], in Liver (PMID 23488790)
- crocin inhibits the reaction [[Cyclophosphamide affects hydrogen peroxide metabolic process] which results in increased abundance of Hydrogen Peroxide], in Kidney (PMID 23488790)
- crocin inhibits the reaction [[Cyclophosphamide affects hydrogen peroxide metabolic process] which results in increased abundance of Hydrogen Peroxide], in Spleen (PMID 23488790)
- Curcumin inhibits the reaction [[Doxorubicin affects hydrogen peroxide metabolic process] which results in increased abundance of Hydrogen Peroxide], in Heart (PMID 34047412)
- Curcumin inhibits the reaction [[Potassium Dichromate affects hydrogen peroxide metabolic process] which results in increased abundance of Hydrogen Peroxide], in Kidney Cortex, Mitochondria (PMID 32980475)
- [Cyclophosphamide affects hydrogen peroxide metabolic process] which results in increased abundance of Hydrogen Peroxide, in Serum (PMID 23488790)
- [Cyclophosphamide affects hydrogen peroxide metabolic process] which results in increased abundance of Hydrogen Peroxide, in Liver (PMID 23488790)
- [Cyclophosphamide affects hydrogen peroxide metabolic process] which results in increased abundance of Hydrogen Peroxide, in Kidney (PMID 23488790)
- [Cyclophosphamide affects hydrogen peroxide metabolic process] which results in increased abundance of Hydrogen Peroxide, in Spleen (PMID 23488790)
- [cyfluthrin affects hydrogen peroxide metabolic process] which results in increased abundance of Hydrogen Peroxide, in Liver (PMID 35126122)
- [Dichlorvos affects hydrogen peroxide metabolic process] which results in increased abundance of Hydrogen Peroxide, in Liver (PMID 39733793)
- [Dietary Fats affects hydrogen peroxide metabolic process] which results in increased abundance of Hydrogen Peroxide, in Plasma (PMID 25694362)
- [Doxorubicin affects hydrogen peroxide metabolic process] which results in increased abundance of Hydrogen Peroxide, in Heart (PMID 34047412)
- [Erythrosine results in increased hydrogen peroxide metabolic process] which results in increased abundance of Hydrogen Peroxide, in Stomach (PMID 39400474)
- [Erythrosine results in increased hydrogen peroxide metabolic process] which results in increased abundance of Hydrogen Peroxide, in Intestines (PMID 39400474)
- [Erythrosine results in increased hydrogen peroxide metabolic process] which results in increased abundance of Hydrogen Peroxide, in Colon (PMID 39400474)
- Estradiol inhibits the reaction [[Paraquat affects hydrogen peroxide metabolic process] which results in increased abundance of Hydrogen Peroxide], in Hippocampus, Neurons, Cells, Cultured (PMID 32738378)
- [Ethanol affects hydrogen peroxide metabolic process] which results in increased abundance of Hydrogen Peroxide, in Hepatocytes, Intracellular Space (PMID 22486562)
